MNXR134438: reaction in the MetaNetX namespace

Reaction: (R)-4-hydroxy-4-methyl-2-oxoglutarate = 4-Carboxy-2-oxo-4-pentanoate + H2O
Not balanced or not checked.
EC numbers: 4.2.1.-

The same reaction in each source database:
- ModelSEED rxn03054: Parapyruvate = H2O + 4-Carboxy-2-oxo-4-pentanoate
